AUXIN RESPONSE FACTOR 2 Intersects Hormonal Signals in the Regulation of Tomato Fruit Ripening
AUXIN RESPONSE FACTOR 2 Intersects Hormonal Signals in the Regulation of Tomato Fruit Ripening. Dario A. Breitel, et al. PLoS Genet. 2016 Mar;12(3):e1005903. PMC4784954, F11

Data from this study and the complementary work [] as well as previous reports concerning ripening control and information on tomato ARF2A and the ARF protein family was integrated and presented in a general scheme. ARF2A exerts its activity through the ethylene-dependent ripening pathway by impacting ripening regulators such as ones of the MADS-Box and AP2 protein families, genes associated with ethylene biosynthesis and signaling, carotenoid as well as other ripening metabolic pathways. The induction of ripening is likely indirect through an additional factor which functions as a ripening-repressor. ARF2A functions as a negative regulator, reducing the expression of the unknown ripening-repressor and thus activating the expression of several ‘master’ regulators and downstream ripening genes. It appears that ARF2A obtains signals from at least three hormone pathways, including ABA, auxin and ethylene while its activity impacts ABA, cytokinins and salicylic acid, at least at the level of hormone biosynthesis. The ASR1 protein likely interacts with ARF2A and together they fine tune the sensitivity of the fruit tissue to ethylene and to the capacity to ripen.

Candidate Homo sapiens genes, from OCR of the figure and alias matching: ACO1, CISH, RIT2, FAU, ACSL4
